4-phospho-L-aspartyl-tRNA(Asn) + NH4(+) = L-asparaginyl-tRNA(Asn) + phosphate + H(+)
Rhea reaction RHEA:57920 (part 2 of 3)

Left side:
- 4-phospho-L-aspartyl-tRNA(Asn): GENERIC:15033; reactive part 3'-(4-phosphooxy-L-aspartate)adenylyl group (CHEBI:142450)
- NH4(+) [ammonium]: CHEBI:28938; formula H4N, charge 1; SMILES [NH4+]
Right side:
- L-asparaginyl-tRNA(Asn): GENERIC:9674; reactive part 3'-(L-asparaginyl)adenylyl group (CHEBI:78515)
- phosphate [hydrogenphosphate]: CHEBI:43474; formula HO4P, charge -2; SMILES O=P([O-])([O-])O
- H(+) [hydron]: CHEBI:15378; formula H, charge 1; SMILES [H+]
Reaction SMILES (left to right): *P(=O)([O-])OC[C@H]1O[C@@H](N2C=NC3=C2N=CN=C3N)[C@H](O)[C@@H]1OC(=O)[C@@H](N)CC(=O)OP(=O)([O-])[O-].[H][N+]([H])([H])[H]>>*P(=O)([O-])OC[C@H]1O[C@@H](N2C=NC3=C2N=CN=C3N)[C@H](O)[C@@H]1OC(=O)[C@@H](N)CC(N)=O.O=P([O-])([O-])O.[H+]
Status: approved, chemically balanced.
Comment: RHEA:57920 part of RHEA:14513

- Elusimicrobium minutum (strain Pei191): gatB, Aspartyl/glutamyl-tRNA(Asn/Gln) amidotransferase subunit B (B2KE80; by sequence model)
- Endomicrobium trichonymphae: gatB, Aspartyl/glutamyl-tRNA(Asn/Gln) amidotransferase subunit B (B1GZD2; by sequence model)
- Enterococcus faecalis (strain ATCC 700802 / V583): gatB, Aspartyl/glutamyl-tRNA(Asn/Gln) amidotransferase subunit B (Q837V2; by sequence model)
- Erythrobacter litoralis (strain HTCC2594): gatB, Aspartyl/glutamyl-tRNA(Asn/Gln) amidotransferase subunit B (Q2ND71; by sequence model)
- Finegoldia magna (strain ATCC 29328 / DSM 20472 / WAL 2508) (Peptostreptococcus magnus): gatB, Aspartyl/glutamyl-tRNA(Asn/Gln) amidotransferase subunit B (B0RZW3; by sequence model)
- Francisella tularensis subsp. holarctica (strain FTNF002-00 / FTA): gatB, Aspartyl/glutamyl-tRNA(Asn/Gln) amidotransferase subunit B (A7NEM0; by sequence model)
- Francisella tularensis subsp. holarctica (strain LVS): gatB, Aspartyl/glutamyl-tRNA(Asn/Gln) amidotransferase subunit B (Q2A1D9; by sequence model)
- Francisella tularensis subsp. holarctica (strain OSU18): gatB, Aspartyl/glutamyl-tRNA(Asn/Gln) amidotransferase subunit B (Q0BK41; by sequence model)
- Francisella tularensis subsp. mediasiatica (strain FSC147): gatB, Aspartyl/glutamyl-tRNA(Asn/Gln) amidotransferase subunit B (B2SEM7; by sequence model)
- Francisella tularensis subsp. novicida (strain ATCC 15482 / CCUG 33449 / U112): gatB, Aspartyl/glutamyl-tRNA(Asn/Gln) amidotransferase subunit B (A0Q8I1; by sequence model)
- Francisella tularensis subsp. tularensis (strain FSC 198): gatB, Aspartyl/glutamyl-tRNA(Asn/Gln) amidotransferase subunit B (Q14K48; by sequence model)
- Francisella tularensis subsp. tularensis (strain SCHU S4 / Schu 4): gatB, Aspartyl/glutamyl-tRNA(Asn/Gln) amidotransferase subunit B (Q5NIP5; by sequence model)
- Francisella tularensis subsp. tularensis (strain WY96-3418): gatB, Aspartyl/glutamyl-tRNA(Asn/Gln) amidotransferase subunit B (A4IVY4; by sequence model)
- Frankia casuarinae (strain DSM 45818 / CECT 9043 / HFP020203 / CcI3): gatB, Aspartyl/glutamyl-tRNA(Asn/Gln) amidotransferase subunit B (Q2J6U8; by sequence model)
- Fusobacterium nucleatum subsp. nucleatum (strain ATCC 25586 / DSM 15643 / BCRC 10681 / CIP 101130 / JCM 8532 / KCTC 2640 / LMG 13131 / VPI 4355): gatB, Aspartyl/glutamyl-tRNA(Asn/Gln) amidotransferase subunit B (Q8R680; by sequence model)
- Geobacillus kaustophilus (strain HTA426): gatB, Aspartyl/glutamyl-tRNA(Asn/Gln) amidotransferase subunit B (Q5L3B2; by sequence model)
- Geobacillus stearothermophilus (Bacillus stearothermophilus): gatB, Aspartyl/glutamyl-tRNA(Asn/Gln) amidotransferase subunit B (Q93LE1; by sequence model)
- Geobacillus thermodenitrificans (strain NG80-2): gatB, Aspartyl/glutamyl-tRNA(Asn/Gln) amidotransferase subunit B (A4IJZ3; by sequence model)
- Geobacter metallireducens (strain ATCC 53774 / DSM 7210 / GS-15): gatB, Aspartyl/glutamyl-tRNA(Asn/Gln) amidotransferase subunit B (Q39ZK2; by sequence model)
- Geobacter sp. (strain M21): gatB, Aspartyl/glutamyl-tRNA(Asn/Gln) amidotransferase subunit B (C6E6Z3; by sequence model)
- Geobacter sulfurreducens (strain ATCC 51573 / DSM 12127 / PCA): gatB, Aspartyl/glutamyl-tRNA(Asn/Gln) amidotransferase subunit B (P61343; by sequence model)
- Geotalea daltonii (strain DSM 22248 / JCM 15807 / FRC-32) (Geobacter daltonii): gatB, Aspartyl/glutamyl-tRNA(Asn/Gln) amidotransferase subunit B (B9LZ19; by sequence model)
- Geotalea uraniireducens (strain Rf4) (Geobacter uraniireducens): gatB, Aspartyl/glutamyl-tRNA(Asn/Gln) amidotransferase subunit B (A5G9J8; by sequence model)
- Gillisella ampelina (strain ATCC BAA-846 / DSM 112012 / S4) (Agrobacterium vitis): gatB, Aspartyl/glutamyl-tRNA(Asn/Gln) amidotransferase subunit B (B9JVJ7; by sequence model)
- Gloeobacter violaceus (strain ATCC 29082 / PCC 7421): gatB, Aspartyl/glutamyl-tRNA(Asn/Gln) amidotransferase subunit B (Q7NI42; by sequence model)
- Gloeothece citriformis (strain PCC 7424) (Cyanothece sp. (strain PCC 7424)): gatB, Aspartyl/glutamyl-tRNA(Asn/Gln) amidotransferase subunit B (B7KGN0; by sequence model)
- Gluconobacter oxydans (strain 621H) (Gluconobacter suboxydans): gatB, Aspartyl/glutamyl-tRNA(Asn/Gln) amidotransferase subunit B (Q5FND4; by sequence model)
- Granulibacter bethesdensis (strain ATCC BAA-1260 / CGDNIH1): gatB, Aspartyl/glutamyl-tRNA(Asn/Gln) amidotransferase subunit B (Q0BTK1; by sequence model)
- Hahella chejuensis (strain KCTC 2396): gatB, Aspartyl/glutamyl-tRNA(Asn/Gln) amidotransferase subunit B (Q2SBG4; by sequence model)
- Halalkalibacterium halodurans (strain ATCC BAA-125 / DSM 18197 / FERM 7344 / JCM 9153 / C-125) (Bacillus halodurans): gatB, Aspartyl/glutamyl-tRNA(Asn/Gln) amidotransferase subunit B (Q9Z9X0; by sequence model)
- Haloarcula marismortui (strain ATCC 43049 / DSM 3752 / JCM 8966 / VKM B-1809) (Halobacterium marismortui): gatB, Aspartyl/glutamyl-tRNA(Asn/Gln) amidotransferase subunit B (Q5V1P6; by sequence model)
- Halobacterium salinarum (strain ATCC 700922 / JCM 11081 / NRC-1) (Halobacterium halobium): gatB, Aspartyl/glutamyl-tRNA(Asn/Gln) amidotransferase subunit B (Q9HS93; by sequence model)
- Haloquadratum walsbyi (strain DSM 16790 / HBSQ001): gatB, Aspartyl/glutamyl-tRNA(Asn/Gln) amidotransferase subunit B (Q18KP9; by sequence model)
- Halorhodospira halophila (strain DSM 244 / SL1) (Ectothiorhodospira halophila (strain DSM 244 / SL1)): gatB, Aspartyl/glutamyl-tRNA(Asn/Gln) amidotransferase subunit B (A1WVR6; by sequence model)
- Helicobacter hepaticus (strain ATCC 51449 / 3B1): gatB, Aspartyl/glutamyl-tRNA(Asn/Gln) amidotransferase subunit B (Q7VI13; by sequence model)
- Helicobacter pylori (strain ATCC 700392 / 26695) (Campylobacter pylori): gatB, Aspartyl/glutamyl-tRNA(Asn/Gln) amidotransferase subunit B (O25372; by sequence model)
- Helicobacter pylori (strain HPAG1): gatB, Aspartyl/glutamyl-tRNA(Asn/Gln) amidotransferase subunit B (Q1CTL2; by sequence model)
- Helicobacter pylori (strain J99 / ATCC 700824) (Campylobacter pylori J99): gatB, Aspartyl/glutamyl-tRNA(Asn/Gln) amidotransferase subunit B (Q9ZLH6; by sequence model)
- Herminiimonas arsenicoxydans: gatB, Aspartyl/glutamyl-tRNA(Asn/Gln) amidotransferase subunit B (A4G1L3; by sequence model)
- Herpetosiphon aurantiacus (strain ATCC 23779 / DSM 785 / 114-95): gatB, Aspartyl/glutamyl-tRNA(Asn/Gln) amidotransferase subunit B (A9B5C4; by sequence model)
- Hydrogenovibrio crunogenus (strain DSM 25203 / XCL-2) (Thiomicrospira crunogena): gatB, Aspartyl/glutamyl-tRNA(Asn/Gln) amidotransferase subunit B (Q31F54; by sequence model)
- Jannaschia sp. (strain CCS1): gatB, Aspartyl/glutamyl-tRNA(Asn/Gln) amidotransferase subunit B (Q28R79; by sequence model)
- Janthinobacterium sp. (strain Marseille) (Minibacterium massiliensis): gatB, Aspartyl/glutamyl-tRNA(Asn/Gln) amidotransferase subunit B (A6SUD6; by sequence model)
- Kineococcus radiotolerans (strain ATCC BAA-149 / DSM 14245 / SRS30216): gatB, Aspartyl/glutamyl-tRNA(Asn/Gln) amidotransferase subunit B (A6W7L8; by sequence model)
- Lachnoclostridium phytofermentans (strain ATCC 700394 / DSM 18823 / ISDg) (Clostridium phytofermentans): gatB, Aspartyl/glutamyl-tRNA(Asn/Gln) amidotransferase subunit B (A9KJ27; by sequence model)
- Lachnospira eligens (strain ATCC 27750 / DSM 3376 / VPI C15-48 / C15-B4) (Eubacterium eligens): gatB, Aspartyl/glutamyl-tRNA(Asn/Gln) amidotransferase subunit B (C4Z3J5; by sequence model)
- Lacticaseibacillus casei (strain BL23) (Lactobacillus casei): gatB, Aspartyl/glutamyl-tRNA(Asn/Gln) amidotransferase subunit B (B3WD58; by sequence model)
- Lacticaseibacillus paracasei (strain ATCC 334 / BCRC 17002 / CCUG 31169 / CIP 107868 / KCTC 3260 / NRRL B-441) (Lactobacillus paracasei): gatB, Aspartyl/glutamyl-tRNA(Asn/Gln) amidotransferase subunit B (Q03AB9; by sequence model)
- Lactiplantibacillus plantarum (strain ATCC BAA-793 / NCIMB 8826 / WCFS1) (Lactobacillus plantarum): gatB, Aspartyl/glutamyl-tRNA(Asn/Gln) amidotransferase subunit B (Q88XP6; by sequence model)
- Lactobacillus acidophilus (strain ATCC 700396 / NCK56 / N2 / NCFM): gatB, Aspartyl/glutamyl-tRNA(Asn/Gln) amidotransferase subunit B (Q5FLL0; by sequence model)
- Lactobacillus delbrueckii subsp. bulgaricus (strain ATCC 11842 / DSM 20081 / BCRC 10696 / JCM 1002 / NBRC 13953 / NCIMB 11778 / NCTC 12712 / WDCM 00102 / Lb 14): gatB, Aspartyl/glutamyl-tRNA(Asn/Gln) amidotransferase subunit B (Q1GBF3; by sequence model)
- Lactobacillus delbrueckii subsp. bulgaricus (strain ATCC BAA-365 / Lb-18): gatB, Aspartyl/glutamyl-tRNA(Asn/Gln) amidotransferase subunit B (Q04BV6; by sequence model)
- Lactobacillus gasseri (strain ATCC 33323 / DSM 20243 / BCRC 14619 / CIP 102991 / JCM 1131 / KCTC 3163 / NCIMB 11718 / NCTC 13722 / AM63): gatB, Aspartyl/glutamyl-tRNA(Asn/Gln) amidotransferase subunit B (Q041K6; by sequence model)
- Lactobacillus helveticus (strain DPC 4571): gatB, Aspartyl/glutamyl-tRNA(Asn/Gln) amidotransferase subunit B (A8YTZ7; by sequence model)
- Lactobacillus johnsonii (strain CNCM I-12250 / La1 / NCC 533): gatB, Aspartyl/glutamyl-tRNA(Asn/Gln) amidotransferase subunit B (P61344; by sequence model)
- Lactococcus lactis subsp. cremoris (strain MG1363): gatB, Aspartyl/glutamyl-tRNA(Asn/Gln) amidotransferase subunit B (A2RHP6; by sequence model)
- Lactococcus lactis subsp. cremoris (strain SK11): gatB, Aspartyl/glutamyl-tRNA(Asn/Gln) amidotransferase subunit B (Q032T2; by sequence model)
- Lactococcus lactis subsp. lactis (strain IL1403) (Streptococcus lactis): gatB, Aspartyl/glutamyl-tRNA(Asn/Gln) amidotransferase subunit B (Q9CJ41; by sequence model)
- Laribacter hongkongensis (strain HLHK9): gatB, Aspartyl/glutamyl-tRNA(Asn/Gln) amidotransferase subunit B (C1D5M8; by sequence model)
- Latilactobacillus sakei subsp. sakei (strain 23K) (Lactobacillus sakei subsp. sakei): gatB, Aspartyl/glutamyl-tRNA(Asn/Gln) amidotransferase subunit B (Q38VD0; by sequence model)
- Lawsonia intracellularis (strain PHE/MN1-00): gatB, Aspartyl/glutamyl-tRNA(Asn/Gln) amidotransferase subunit B (Q1MPL6; by sequence model)
- Legionella pneumophila (strain Corby): gatB, Aspartyl/glutamyl-tRNA(Asn/Gln) amidotransferase subunit B (A5ICP3; by sequence model)
- Legionella pneumophila (strain Lens): gatB, Aspartyl/glutamyl-tRNA(Asn/Gln) amidotransferase subunit B (Q5WVV9; by sequence model)
- Legionella pneumophila (strain Paris): gatB, Aspartyl/glutamyl-tRNA(Asn/Gln) amidotransferase subunit B (Q5X4H4; by sequence model)
- Legionella pneumophila subsp. pneumophila (strain Philadelphia 1 / ATCC 33152 / DSM 7513): gatB, Aspartyl/glutamyl-tRNA(Asn/Gln) amidotransferase subunit B (Q5ZUQ6; by sequence model)
- Leifsonia xyli subsp. xyli (strain CTCB07): gatB, Aspartyl/glutamyl-tRNA(Asn/Gln) amidotransferase subunit B (Q6AEE9; by sequence model)
- Leptospira biflexa serovar Patoc (strain Patoc 1 / ATCC 23582 / Paris): gatB, Aspartyl/glutamyl-tRNA(Asn/Gln) amidotransferase subunit B (B0SNZ7; by sequence model)
- Leptospira biflexa serovar Patoc (strain Patoc 1 / Ames): gatB, Aspartyl/glutamyl-tRNA(Asn/Gln) amidotransferase subunit B (B0SFE8; by sequence model)
- Leptospira borgpetersenii serovar Hardjo-bovis (strain JB197): gatB, Aspartyl/glutamyl-tRNA(Asn/Gln) amidotransferase subunit B (Q04PH9; by sequence model)
- Leptospira borgpetersenii serovar Hardjo-bovis (strain L550): gatB, Aspartyl/glutamyl-tRNA(Asn/Gln) amidotransferase subunit B (Q055U6; by sequence model)
- Leptospira interrogans serogroup Icterohaemorrhagiae serovar Lai (strain 56601): gatB, Aspartyl/glutamyl-tRNA(Asn/Gln) amidotransferase subunit B (Q8F9D9; by sequence model)
- Leptospira interrogans serogroup Icterohaemorrhagiae serovar copenhageni (strain Fiocruz L1-130): gatB, Aspartyl/glutamyl-tRNA(Asn/Gln) amidotransferase subunit B (Q72VS5; by sequence model)
- Levilactobacillus brevis (strain ATCC 367 / BCRC 12310 / CIP 105137 / JCM 1170 / LMG 11437 / NCIMB 947 / NCTC 947) (Lactobacillus brevis): gatB, Aspartyl/glutamyl-tRNA(Asn/Gln) amidotransferase subunit B (Q03Q17; by sequence model)
- Ligilactobacillus salivarius (strain UCC118) (Lactobacillus salivarius): gatB, Aspartyl/glutamyl-tRNA(Asn/Gln) amidotransferase subunit B (Q1WSI0; by sequence model)
- Limosilactobacillus fermentum (strain NBRC 3956 / LMG 18251) (Lactobacillus fermentum): gatB, Aspartyl/glutamyl-tRNA(Asn/Gln) amidotransferase subunit B (B2GDS5; by sequence model)
- Limosilactobacillus reuteri (strain DSM 20016) (Lactobacillus reuteri): gatB, Aspartyl/glutamyl-tRNA(Asn/Gln) amidotransferase subunit B (A5VLG2; by sequence model)
- Limosilactobacillus reuteri subsp. reuteri (strain JCM 1112) (Lactobacillus reuteri): gatB, Aspartyl/glutamyl-tRNA(Asn/Gln) amidotransferase subunit B (B2G8T5; by sequence model)
- Listeria innocua serovar 6a (strain ATCC BAA-680 / CLIP 11262): gatB, Aspartyl/glutamyl-tRNA(Asn/Gln) amidotransferase subunit B (Q92AQ4; by sequence model)
- Listeria monocytogenes serotype 4a (strain HCC23): gatB, Aspartyl/glutamyl-tRNA(Asn/Gln) amidotransferase subunit B (B8DFG9; by sequence model)
- Listeria monocytogenes serotype 4b (strain CLIP80459): gatB, Aspartyl/glutamyl-tRNA(Asn/Gln) amidotransferase subunit B (C1KW53; by sequence model)
- Listeria monocytogenes serotype 4b (strain F2365): gatB, Aspartyl/glutamyl-tRNA(Asn/Gln) amidotransferase subunit B (Q71YR4; by sequence model)
- Listeria monocytogenes serovar 1/2a (strain ATCC BAA-679 / EGD-e): gatB, Aspartyl/glutamyl-tRNA(Asn/Gln) amidotransferase subunit B (Q8Y6D3; by sequence model)
- Listeria welshimeri serovar 6b (strain ATCC 35897 / DSM 20650 / CCUG 15529 / CIP 8149 / NCTC 11857 / SLCC 5334 / V8): gatB, Aspartyl/glutamyl-tRNA(Asn/Gln) amidotransferase subunit B (A0AJK7; by sequence model)
- Lysinibacillus sphaericus (strain C3-41): gatB, Aspartyl/glutamyl-tRNA(Asn/Gln) amidotransferase subunit B (B1HTX0; by sequence model)
- Macrococcoides caseolyticum (strain JCSC5402) (Macrococcus caseolyticus): gatB, Aspartyl/glutamyl-tRNA(Asn/Gln) amidotransferase subunit B (B9E825; by sequence model)
- Malacoplasma penetrans (strain HF-2) (Mycoplasma penetrans): gatB, Aspartyl/glutamyl-tRNA(Asn/Gln) amidotransferase subunit B (Q8EWJ2; by sequence model)
- Marinobacter nauticus (strain ATCC 700491 / DSM 11845 / VT8) (Marinobacter aquaeolei): gatB, Aspartyl/glutamyl-tRNA(Asn/Gln) amidotransferase subunit B (A1U487; by sequence model)
- Marinomonas sp. (strain MWYL1): gatB, Aspartyl/glutamyl-tRNA(Asn/Gln) amidotransferase subunit B (A6VWM9; by sequence model)
- Mesoplasma florum (strain ATCC 33453 / NBRC 100688 / NCTC 11704 / L1) (Acholeplasma florum): gatB, Aspartyl/glutamyl-tRNA(Asn/Gln) amidotransferase subunit B (Q6F1V4; by sequence model)
- Mesorhizobium japonicum (strain LMG 29417 / CECT 9101 / MAFF 303099) (Mesorhizobium loti (strain MAFF 303099)): gatB, Aspartyl/glutamyl-tRNA(Asn/Gln) amidotransferase subunit B (Q98ND3; by sequence model)
- Methanobrevibacter smithii (strain ATCC 35061 / DSM 861 / OCM 144 / PS): gatB, Aspartyl/glutamyl-tRNA(Asn/Gln) amidotransferase subunit B (A5UM78; by sequence model)
- Methanocaldococcus jannaschii (strain ATCC 43067 / DSM 2661 / JAL-1 / JCM 10045 / NBRC 100440) (Methanococcus jannaschii): gatB, Aspartyl/glutamyl-tRNA(Asn/Gln) amidotransferase subunit B (Q57624; by sequence model)
- Methanococcoides burtonii (strain DSM 6242 / NBRC 107633 / OCM 468 / ACE-M): gatB, Aspartyl/glutamyl-tRNA(Asn/Gln) amidotransferase subunit B (Q12VH2; by sequence model)
- Methanococcus aeolicus (strain ATCC BAA-1280 / DSM 17508 / OCM 812 / Nankai-3): gatB, Aspartyl/glutamyl-tRNA(Asn/Gln) amidotransferase subunit B (A6UU57; by sequence model)
- Methanococcus maripaludis (strain C5 / ATCC BAA-1333): gatB, Aspartyl/glutamyl-tRNA(Asn/Gln) amidotransferase subunit B (A4FXX9; by sequence model)
- Methanococcus maripaludis (strain C6 / ATCC BAA-1332): gatB, Aspartyl/glutamyl-tRNA(Asn/Gln) amidotransferase subunit B (A9AAZ8; by sequence model)
- Methanococcus maripaludis (strain C7 / ATCC BAA-1331): gatB, Aspartyl/glutamyl-tRNA(Asn/Gln) amidotransferase subunit B (A6VFN7; by sequence model)
- Methanococcus maripaludis (strain DSM 14266 / JCM 13030 / NBRC 101832 / S2 / LL): gatB, Aspartyl/glutamyl-tRNA(Asn/Gln) amidotransferase subunit B (P61350; by sequence model)
- Methanococcus vannielii (strain ATCC 35089 / DSM 1224 / JCM 13029 / OCM 148 / SB): gatB, Aspartyl/glutamyl-tRNA(Asn/Gln) amidotransferase subunit B (A6UNT0; by sequence model)
- Methanopyrus kandleri (strain AV19 / DSM 6324 / JCM 9639 / NBRC 100938): gatB, Aspartyl/glutamyl-tRNA(Asn/Gln) amidotransferase subunit B (Q8TWS2; by sequence model)
- Methanoregula boonei (strain DSM 21154 / JCM 14090 / 6A8): gatB, Aspartyl/glutamyl-tRNA(Asn/Gln) amidotransferase subunit B (A7I6L5; by sequence model)
- Methanosarcina acetivorans (strain ATCC 35395 / DSM 2834 / JCM 12185 / C2A): gatB, Aspartyl/glutamyl-tRNA(Asn/Gln) amidotransferase subunit B (Q8THJ0; by sequence model)
- Methanosarcina barkeri (strain Fusaro / DSM 804): gatB, Aspartyl/glutamyl-tRNA(Asn/Gln) amidotransferase subunit B (Q46E34; by sequence model)
- Methanosarcina mazei (strain ATCC BAA-159 / DSM 3647 / Goe1 / Go1 / JCM 11833 / OCM 88) (Methanosarcina frisia): gatB, Aspartyl/glutamyl-tRNA(Asn/Gln) amidotransferase subunit B (Q8PXJ0; by sequence model)
- Methanosphaera stadtmanae (strain ATCC 43021 / DSM 3091 / JCM 11832 / MCB-3): gatB, Aspartyl/glutamyl-tRNA(Asn/Gln) amidotransferase subunit B (Q2NHE8; by sequence model)
- Methanospirillum hungatei JF-1 (strain ATCC 27890 / DSM 864 / NBRC 100397 / JF-1): gatB, Aspartyl/glutamyl-tRNA(Asn/Gln) amidotransferase subunit B (Q2FQM1; by sequence model)
- Methanothermobacter thermautotrophicus (strain ATCC 29096 / DSM 1053 / JCM 10044 / NBRC 100330 / Delta H) (Methanobacterium thermoautotrophicum): gatB, Aspartyl/glutamyl-tRNA(Asn/Gln) amidotransferase subunit B (O27341; by sequence model)
- Methylacidiphilum infernorum (isolate V4) (Methylokorus infernorum (strain V4)): gatB, Aspartyl/glutamyl-tRNA(Asn/Gln) amidotransferase subunit B (B3DWT5; by sequence model)
- Methylobacillus flagellatus (strain ATCC 51484 / DSM 6875 / VKM B-1610 / KT): gatB, Aspartyl/glutamyl-tRNA(Asn/Gln) amidotransferase subunit B (Q1GYD4; by sequence model)
- Methylobacterium nodulans (strain LMG 21967 / CNCM I-2342 / ORS 2060): gatB, Aspartyl/glutamyl-tRNA(Asn/Gln) amidotransferase subunit B (B8IL55; by sequence model)
- Methylobacterium radiotolerans (strain ATCC 27329 / DSM 1819 / JCM 2831 / NBRC 15690 / NCIMB 10815 / 0-1): gatB, Aspartyl/glutamyl-tRNA(Asn/Gln) amidotransferase subunit B (B1LUB2; by sequence model)
- Methylobacterium sp. (strain 4-46): gatB, Aspartyl/glutamyl-tRNA(Asn/Gln) amidotransferase subunit B (B0UHC4; by sequence model)
- Methylocella silvestris (strain DSM 15510 / CIP 108128 / LMG 27833 / NCIMB 13906 / BL2): gatB, Aspartyl/glutamyl-tRNA(Asn/Gln) amidotransferase subunit B (B8EPC0; by sequence model)
- Methylococcus capsulatus (strain ATCC 33009 / NCIMB 11132 / Bath): gatB, Aspartyl/glutamyl-tRNA(Asn/Gln) amidotransferase subunit B (Q60CK9; by sequence model)
- Methylorubrum extorquens (strain CM4 / NCIMB 13688) (Methylobacterium extorquens): gatB, Aspartyl/glutamyl-tRNA(Asn/Gln) amidotransferase subunit B (B7KTR5; by sequence model)
- Methylorubrum extorquens (strain PA1) (Methylobacterium extorquens): gatB, Aspartyl/glutamyl-tRNA(Asn/Gln) amidotransferase subunit B (A9VWZ8; by sequence model)
- Methylorubrum populi (strain ATCC BAA-705 / NCIMB 13946 / BJ001) (Methylobacterium populi): gatB, Aspartyl/glutamyl-tRNA(Asn/Gln) amidotransferase subunit B (B1ZIK6; by sequence model)
- Moorella thermoacetica (strain ATCC 39073 / JCM 9320): gatB, Aspartyl/glutamyl-tRNA(Asn/Gln) amidotransferase subunit B (Q2RGY5; by sequence model)
- Moraxella catarrhalis (Branhamella catarrhalis): gatB, Aspartyl/glutamyl-tRNA(Asn/Gln) amidotransferase subunit B (Q49092; by sequence model)
- Mycobacterium avium (strain 104): gatB, Aspartyl/glutamyl-tRNA(Asn/Gln) amidotransferase subunit B (A0QJD1; by sequence model)
- Mycobacterium bovis (strain ATCC BAA-935 / AF2122/97): gatB, Aspartyl/glutamyl-tRNA(Asn/Gln) amidotransferase subunit B (P64200; by sequence model)
- Mycobacterium bovis (strain BCG / Pasteur 1173P2): gatB, Aspartyl/glutamyl-tRNA(Asn/Gln) amidotransferase subunit B (A1KN04; by sequence model)
- Mycobacterium bovis (strain BCG / Tokyo 172 / ATCC 35737 / TMC 1019): gatB, Aspartyl/glutamyl-tRNA(Asn/Gln) amidotransferase subunit B (C1AGC5; by sequence model)
- Mycobacterium leprae (strain Br4923): gatB, Aspartyl/glutamyl-tRNA(Asn/Gln) amidotransferase subunit B (B8ZS22; by sequence model)
- Mycobacterium leprae (strain TN): gatB, Aspartyl/glutamyl-tRNA(Asn/Gln) amidotransferase subunit B (O33107; by sequence model)
- Mycobacterium sp. (strain JLS): gatB, Aspartyl/glutamyl-tRNA(Asn/Gln) amidotransferase subunit B (A3PXN5; by sequence model)
- Mycobacterium sp. (strain KMS): gatB, Aspartyl/glutamyl-tRNA(Asn/Gln) amidotransferase subunit B (A1UE81; by sequence model)
- Mycobacterium sp. (strain MCS): gatB, Aspartyl/glutamyl-tRNA(Asn/Gln) amidotransferase subunit B (Q1BAT1; by sequence model)
- Mycobacterium tuberculosis (strain ATCC 25177 / H37Ra): gatB, Aspartyl/glutamyl-tRNA(Asn/Gln) amidotransferase subunit B (A5U721; by sequence model)
- Mycobacterium tuberculosis (strain ATCC 25618 / H37Rv): gatB, Aspartyl/glutamyl-tRNA(Asn/Gln) amidotransferase subunit B (P9WN61; by sequence model)
- Mycobacterium tuberculosis (strain CDC 1551 / Oshkosh): gatB, Aspartyl/glutamyl-tRNA(Asn/Gln) amidotransferase subunit B (P9WN60; by sequence model)
- Mycolicibacterium paratuberculosis (strain ATCC BAA-968 / K-10) (Mycobacterium paratuberculosis): gatB, Aspartyl/glutamyl-tRNA(Asn/Gln) amidotransferase subunit B (P61346; by sequence model)
- Mycolicibacterium smegmatis (strain ATCC 700084 / mc(2)155) (Mycobacterium smegmatis): gatB, Aspartyl/glutamyl-tRNA(Asn/Gln) amidotransferase subunit B (A0QUX1; by sequence model)
- Mycoplasma capricolum subsp. capricolum (strain California kid / ATCC 27343 / NCTC 10154): gatB, Aspartyl/glutamyl-tRNA(Asn/Gln) amidotransferase subunit B (Q2SRE4; by sequence model)
- Mycoplasma mobile (strain ATCC 43663 / 163K / NCTC 11711) (Mesomycoplasma mobile): gatB, Aspartyl/glutamyl-tRNA(Asn/Gln) amidotransferase subunit B (Q6KHR6; by sequence model)
- Mycoplasma mycoides subsp. mycoides SC (strain CCUG 32753 / NCTC 10114 / PG1): gatB, Aspartyl/glutamyl-tRNA(Asn/Gln) amidotransferase subunit B (P61345; by sequence model)
- Mycoplasmoides gallisepticum (strain R(low / passage 15 / clone 2)) (Mycoplasma gallisepticum): gatB, Aspartyl/glutamyl-tRNA(Asn/Gln) amidotransferase subunit B (Q7NAN0; by sequence model)
- Mycoplasmoides genitalium (strain ATCC 33530 / DSM 19775 / NCTC 10195 / G37) (Mycoplasma genitalium): gatB, Aspartyl/glutamyl-tRNA(Asn/Gln) amidotransferase subunit B (P47346; by sequence model)
- Mycoplasmoides pneumoniae (strain ATCC 29342 / M129 / Subtype 1) (Mycoplasma pneumoniae): gatB, Aspartyl/glutamyl-tRNA(Asn/Gln) amidotransferase subunit B (P75533; by sequence model)
- Mycoplasmopsis agalactiae (strain NCTC 10123 / CIP 59.7 / PG2) (Mycoplasma agalactiae): gatB, Aspartyl/glutamyl-tRNA(Asn/Gln) amidotransferase subunit B (A5IZF7; by sequence model)
- Mycoplasmopsis pulmonis (strain UAB CTIP) (Mycoplasma pulmonis): gatB, Aspartyl/glutamyl-tRNA(Asn/Gln) amidotransferase subunit B (Q98R09; by sequence model)
- Mycoplasmopsis synoviae (strain 53) (Mycoplasma synoviae): gatB, Aspartyl/glutamyl-tRNA(Asn/Gln) amidotransferase subunit B (Q4A6V9; by sequence model)
- Myxococcus xanthus (strain DK1622): gatB, Aspartyl/glutamyl-tRNA(Asn/Gln) amidotransferase subunit B (Q1DCA2; by sequence model)
- Natronomonas pharaonis (strain ATCC 35678 / DSM 2160 / CIP 103997 / JCM 8858 / NBRC 14720 / NCIMB 2260 / Gabara) (Halobacterium pharaonis): gatB, Aspartyl/glutamyl-tRNA(Asn/Gln) amidotransferase subunit B (Q3IT33; by sequence model)
- Neisseria gonorrhoeae (strain ATCC 700825 / FA 1090): gatB, Aspartyl/glutamyl-tRNA(Asn/Gln) amidotransferase subunit B (Q5F8V0; by sequence model)
- Neisseria gonorrhoeae (strain NCCP11945): gatB, Aspartyl/glutamyl-tRNA(Asn/Gln) amidotransferase subunit B (B4RM87; by sequence model)
- Neisseria meningitidis serogroup A / serotype 4A (strain DSM 15465 / Z2491): gatB, Aspartyl/glutamyl-tRNA(Asn/Gln) amidotransferase subunit B (Q9JTZ3; by sequence model)
- Neisseria meningitidis serogroup B (strain ATCC BAA-335 / MC58): gatB, Aspartyl/glutamyl-tRNA(Asn/Gln) amidotransferase subunit B (Q9JYZ7; by sequence model)
- Neisseria meningitidis serogroup C (strain 053442): gatB, Aspartyl/glutamyl-tRNA(Asn/Gln) amidotransferase subunit B (A9M005; by sequence model)
- Neisseria meningitidis serogroup C / serotype 2a (strain ATCC 700532 / DSM 15464 / FAM18): gatB, Aspartyl/glutamyl-tRNA(Asn/Gln) amidotransferase subunit B (A1KUI0; by sequence model)
- Nitratidesulfovibrio vulgaris (strain ATCC 29579 / DSM 644 / CCUG 34227 / NCIMB 8303 / VKM B-1760 / Hildenborough) (Desulfovibrio vulgaris): gatB, Aspartyl/glutamyl-tRNA(Asn/Gln) amidotransferase subunit B (Q72AV5; by sequence model)
- Nitratidesulfovibrio vulgaris (strain DP4) (Desulfovibrio vulgaris): gatB, Aspartyl/glutamyl-tRNA(Asn/Gln) amidotransferase subunit B (A1VCY2; by sequence model)
- Nitratidesulfovibrio vulgaris (strain DSM 19637 / Miyazaki F) (Desulfovibrio vulgaris): gatB, Aspartyl/glutamyl-tRNA(Asn/Gln) amidotransferase subunit B (B8DKV6; by sequence model)
- Nitrobacter hamburgensis (strain DSM 10229 / NCIMB 13809 / X14): gatB, Aspartyl/glutamyl-tRNA(Asn/Gln) amidotransferase subunit B (Q1QL34; by sequence model)
- Nitrobacter winogradskyi (strain ATCC 25391 / DSM 10237 / CIP 104748 / NCIMB 11846 / Nb-255): gatB, Aspartyl/glutamyl-tRNA(Asn/Gln) amidotransferase subunit B (Q3SR35; by sequence model)
- Nitrosococcus oceani (strain ATCC 19707 / BCRC 17464 / JCM 30415 / NCIMB 11848 / C-107): gatB, Aspartyl/glutamyl-tRNA(Asn/Gln) amidotransferase subunit B (Q3J9M1; by sequence model)
- Nitrosomonas europaea (strain ATCC 19718 / CIP 103999 / KCTC 2705 / NBRC 14298): gatB, Aspartyl/glutamyl-tRNA(Asn/Gln) amidotransferase subunit B (Q82T56; by sequence model)
- Nitrosomonas eutropha (strain DSM 101675 / C91 / Nm57): gatB, Aspartyl/glutamyl-tRNA(Asn/Gln) amidotransferase subunit B (Q0AFP3; by sequence model)
- Nitrosospira multiformis (strain ATCC 25196 / NCIMB 11849 / C 71): gatB, Aspartyl/glutamyl-tRNA(Asn/Gln) amidotransferase subunit B (Q2YC90; by sequence model)
- Nocardia farcinica (strain IFM 10152): gatB, Aspartyl/glutamyl-tRNA(Asn/Gln) amidotransferase subunit B (Q5YRV4; by sequence model)
- Nocardioides sp. (strain ATCC BAA-499 / JS614): gatB, Aspartyl/glutamyl-tRNA(Asn/Gln) amidotransferase subunit B (A1SMA0; by sequence model)
- Nostoc punctiforme (strain ATCC 29133 / PCC 73102): gatB, Aspartyl/glutamyl-tRNA(Asn/Gln) amidotransferase subunit B (B2J8F0; by sequence model)
- Nostoc sp. (strain PCC 7120 / SAG 25.82 / UTEX 2576): gatB, Aspartyl/glutamyl-tRNA(Asn/Gln) amidotransferase subunit B (Q8YX22; by sequence model)
- Novosphingobium aromaticivorans (strain ATCC 700278 / DSM 12444 / CCUG 56034 / CIP 105152 / NBRC 16084 / F199): gatB, Aspartyl/glutamyl-tRNA(Asn/Gln) amidotransferase subunit B (Q2G4F6; by sequence model)
- Oceanobacillus iheyensis (strain DSM 14371 / CIP 107618 / JCM 11309 / KCTC 3954 / HTE831): gatB, Aspartyl/glutamyl-tRNA(Asn/Gln) amidotransferase subunit B (Q8ES77; by sequence model)
- Oenococcus oeni (strain ATCC BAA-331 / PSU-1): gatB, Aspartyl/glutamyl-tRNA(Asn/Gln) amidotransferase subunit B (Q04DD2; by sequence model)
- Oleidesulfovibrio alaskensis (strain ATCC BAA-1058 / DSM 17464 / G20) (Desulfovibrio alaskensis): gatB, Aspartyl/glutamyl-tRNA(Asn/Gln) amidotransferase subunit B (Q30Y35; by sequence model)
- Opitutus terrae (strain DSM 11246 / JCM 15787 / PB90-1): gatB, Aspartyl/glutamyl-tRNA(Asn/Gln) amidotransferase subunit B (B1ZQN4; by sequence model)
- Orientia tsutsugamushi (strain Boryong) (Rickettsia tsutsugamushi): gatB, Aspartyl/glutamyl-tRNA(Asn/Gln) amidotransferase subunit B (A5CEC9; by sequence model)
- Orientia tsutsugamushi (strain Ikeda) (Rickettsia tsutsugamushi): gatB, Aspartyl/glutamyl-tRNA(Asn/Gln) amidotransferase subunit B (B3CQQ8; by sequence model)
- Paenarthrobacter aurescens (strain TC1): gatB, Aspartyl/glutamyl-tRNA(Asn/Gln) amidotransferase subunit B (A1R4R2; by sequence model)
- Paraburkholderia phymatum (strain DSM 17167 / CIP 108236 / LMG 21445 / STM815) (Burkholderia phymatum): gatB, Aspartyl/glutamyl-tRNA(Asn/Gln) amidotransferase subunit B (B2JJW3; by sequence model)
- Paraburkholderia phytofirmans (strain DSM 17436 / LMG 22146 / PsJN) (Burkholderia phytofirmans): gatB, Aspartyl/glutamyl-tRNA(Asn/Gln) amidotransferase subunit B (B2T1M5; by sequence model)
- Paraburkholderia xenovorans (strain LB400): gatB, Aspartyl/glutamyl-tRNA(Asn/Gln) amidotransferase subunit B (Q146Y4; by sequence model)
- Paramagnetospirillum magneticum (strain ATCC 700264 / AMB-1) (Magnetospirillum magneticum): gatB, Aspartyl/glutamyl-tRNA(Asn/Gln) amidotransferase subunit B (Q2W6Y7; by sequence model)
- Parasynechococcus marenigrum (strain WH8102): gatB, Aspartyl/glutamyl-tRNA(Asn/Gln) amidotransferase subunit B (Q7U3S3; by sequence model)
- Pediococcus pentosaceus (strain ATCC 25745 / CCUG 21536 / LMG 10740 / 183-1w): gatB, Aspartyl/glutamyl-tRNA(Asn/Gln) amidotransferase subunit B (Q03EG6; by sequence model)
- Pelagibacter ubique (strain HTCC1062): gatB, Aspartyl/glutamyl-tRNA(Asn/Gln) amidotransferase subunit B (Q4FLQ8; by sequence model)
- Pelobacter propionicus (strain DSM 2379 / NBRC 103807 / OttBd1): gatB, Aspartyl/glutamyl-tRNA(Asn/Gln) amidotransferase subunit B (A1ATL4; by sequence model)
- Pelodictyon phaeoclathratiforme (strain DSM 5477 / BU-1): gatB, Aspartyl/glutamyl-tRNA(Asn/Gln) amidotransferase subunit B (B4SBR1; by sequence model)
- Pelotomaculum thermopropionicum (strain DSM 13744 / JCM 10971 / SI): gatB, Aspartyl/glutamyl-tRNA(Asn/Gln) amidotransferase subunit B (A5CZ96; by sequence model)
- Persephonella marina (strain DSM 14350 / EX-H1): gatB, Aspartyl/glutamyl-tRNA(Asn/Gln) amidotransferase subunit B (C0QUH9; by sequence model)
- Picosynechococcus sp. (strain ATCC 27264 / PCC 7002 / PR-6) (Agmenellum quadruplicatum): gatB, Aspartyl/glutamyl-tRNA(Asn/Gln) amidotransferase subunit B (B1XKN8; by sequence model)
